Pathway: D-ribose degradation
Organism: Pseudomonas putida (strain W619)

Class: Carbohydrate metabolism

Sub-pathway: D-ribose 5-phosphate from beta-D-ribopyranose
Step 1 of 2: D-ribose pyranase, gene rbsD (PputW619_1961), UniProt B1J6T8, EC 5.4.99.62
  beta-D-ribopyranose = beta-D-ribofuranose [RHEA:25432]
  Location: Cytoplasm
  Evidence for the pathway: by sequence model
